# Pancreas
Organism: Homo sapiens
Source: UniProt tissue, tissue

Members (1589):
1. 2, A1CF, A4GNT, AADAT, AASDHPPT, ABAT, ABCA3, ABCB10, ABHD14B, ABI3, ABO, ACAD8, ACAP1, ACKR4, ACOT2, ACOX2, ACP3, ACP4, ACSL1, ACTL8, ACTR3B, ACVR1B, ACVR1C, ADAM12, ADAM17, ADAMTS20, ADAMTS7, ADAMTSL4, ADCY10, ADCY9, ADCYAP1R1, ADGRE2, ADGRG6, AFAP1L2, AFF4, AGPAT1, AGPAT2, AGPAT3, AGR2, AGTRAP, AHR, AHRR, AIFM2, AIG1, AIRE, AJAP1, AK3, AK6, AKAP1, AKAP11
2. AKAP13, AKAP17A, AKAP7, AKAP8, AKAP9, AKR7A2, AKR7A3, ALDH1L1, ALDH1L2, ALDH4A1, ALDH5A1, ALDH9A1, ALG10B, ALG5, ALG9, ALKAL2, ALKBH3, ALKBH4, ALKBH5, ALKBH6, ALKBH7, ALMS1, AMY2A, ANGPTL1, ANGPTL4, ANKAR, ANLN, ANP32A, ANP32B, ANTXR2, AOC3, AOX1, AP3D1, APCDD1, API5, APIP, APLNR, APOBR, APOD, APOL1, APOL2, APOL3, APOL4, APPL1, APRG1, APTX, AQP1, AQP12A, AQP8, ARFGEF1
3. ARFGEF2, ARFIP1, ARG2, ARHGAP19, ARHGAP29, ARHGAP6, ARHGDIG, ARHGEF10L, ARHGEF18, ARHGEF5, ARID1A, ARL1, ARL6IP4, ARMCX1, ARMCX2, ARSD, ARSK, ARSL, ARTN, ASAP2, ASB8, ASMTL, ASPH, ASPSCR1, ASXL1, ATIC, ATM, ATOH8, ATP13A4, ATP2A2, ATP2A3, ATP6AP2, ATP6V0E2, ATP7A, ATP8B1, ATXN2, AVEN, AZI2, B3GALT4, B3GALT5, B3GNT8, B4GALT4, B4GALT7, B4GAT1, BAAT, BACE1, BACE2, BANF1, BANF2, BAZ2A
4. BBS1, BBS7, BCAM, BCCIP, BCL2L12, BCL2L13, BCL2L2, BCO2, BHLHE41, BICRA, BID, BIRC2, BIRC5, BLNK, BLTP2, BMP2, BNIP1, BPNT1, BRCC3, BRD8, BST2, BTBD10, BTC, BTN2A1, BTN2A2, BTN3A1, BTNL2, C11orf24, C16orf74, C1GALT1C1, C1RL, C1orf52, C4A, C4B, C4orf54, C8orf17, CA12, CA5B, CABLES1, CABYR, CACNA2D2, CADPS, CADPS2, CALU, CAPS2, CASP2, CASP9, CASZ1, CAVIN2, CBFA2T3
5. CBLB, CBR3, CBS, CC2D2A, CCDC30, CCDC50, CCDC69, CCDC80, CCHCR1, CCKBR, CCL15, CCL21, CCL23, CCL8, CCN4, CCNC, CCNF, CCNI, CD300LF, CD38, CDC42BPA, CDC42EP2, CDCA4, CDH6, CDIP1, CDIPT, CDK14, CDK16, CDK5RAP1, CDK5RAP2, CDK5RAP3, CDKL5, CDKN1C, CDKN2A, CDKN2C, CDO1, CDS2, CDX2, CEACAM19, CEACAM3, CEL, CELA1, CELA2A, CELA2B, CELA3B, CELF2, CENPW, CEP126, CEP350, CEP43
6. CERKL, CFAP36, CFLAR, CGN, CHERP, CHI3L1, CHI3L2, CHMP1B, CHMP2B, CHMP3, CHMP4A, CHN2, CHPF, CHPF2, CHPT1, CHRAC1, CHST10, CHST3, CIAPIN1, CILK1, CIR1, CISD2, CITED4, CKAP5, CKLF, CLIC1, CLIC3, CLIC6, CLN3, CLOCK, CLPP, CLPX, CLSTN3, CLTRN, CLU, CMAS, CMTM8, CNIH1, CNOT6L, CNPY2, CNTN1, CNTN4, CNTNAP1, COG3, COL15A1, COL20A1, COL21A1, COL4A3, COL4A4, COMMD1
7. COMMD6, COQ4, COQ8A, COTL1, COX6A2, CPB1, CPD, CPEB4, CPTP, CRAT, CRB3, CREB3L1, CREB3L4, CREBZF, CRELD1, CRIM1, CRISP3, CRLF3, CRTC2, CRTC3, CRY2, CSNK1D, CSNK1E, CSRNP1, CST9, CTBP2, CTDSP2, CTF1, CTNS, CTRC, CTSC, CTTNBP2, CUZD1, CX3CL1, CXADR, CXCL11, CXCL12, CXCL14, CXCR4, CYP26A1, CYP27C1, CYP3A43, CYP4V2, CYS1, CYSLTR1, DAGLA, DAPP1, DAZAP1, DBN1, DCLRE1A
8. DCLRE1C, DCP1A, DCSTAMP, DCTN3, DCUN1D1, DCX, DDAH1, DDAH2, DDR1, DDR2, DDT, DDX11, DDX28, DDX56, DECR1, DEFB118, DELE1, DENR, DEPP1, DERL3, DEXI, DGCR6, DGCR6L, DGKZ, DHRS1, DHRS3, DHRSX, DIAPH1, DIAPH2-AS1, DIP2B, DLG5, DLK1, DLL1, DMBT1, DMRTA1, DMRTC1, DMRTC2, DNAJB4, DNAJB6, DNAJC14, DNAJC21, DNAJC3, DNAJC5, DNAJC9, DNALI1, DNMBP, DOCK1, DOK1, DPCD, DPH1
9. DPH2, DPP10, DPT, DRAP1, DSCAML1, DSG4, DSTYK, DTNA, DTNB, DTX1, DUOX1, DUOX2, DUSP1, DUSP19, DUSP22, DVL1P1, DYM, DYNLRB1, DYNLRB2, DYNLT1, DYRK3, DYSF, DZIP3, E2F4, EAF1, EAF2, EAPP, ECEL1, EDA, EDF1, EED, EEF1G, EGLN1, EGLN3, EHD4, EID1, EIF2A, EIF3E, EIF4EBP3, EIF4H, ELAC1, ELAC2, ELF1, ELF2, EMC8, EMD, ENSA, ENTPD2, ENTPD3, EPB41L1
10. EPHB2, EPHB4, EPHB6, EPM2A, EPM2AIP1, EPS8, ERBB4, ERF, ERLIN1, ERO1B, ESCO1, ETFB, ETV1, EVA1A, EVC2, EXTL3, EYA2, F2RL1, F2RL3, F3, FA2H, FAAH, FADS3, FAM13A, FAM170A, FAM171A1, FAM20B, FAM3A, FAM3B, FASTK, FBLIM1, FBLN5, FBXL2, FBXL4, FBXO47, FBXW10B, FCGRT, FCHSD2, FFAR1, FGD1, FGFR4, FGFRL1, FHL1, FIBP, FILIP1, FKRP, FKTN, FLG, FLG2, FLNB
11. FLNC, FLRT2, FLRT3, FLT3, FLVCR1, FMNL1, FNDC5, FNIP2, FOCAD, FOXA3, FOXE1, FOXO1, FOXO4, FRAS1, FRMD7, FRZB, FTCDNL1, FTSJ1, FUT10, FXYD1, FZD1, FZD10, FZD2, FZD3, FZD4, FZD6, FZD8, FZD9, G6PC2, G6PC3, GABARAP, GADD45GIP1, GALNT10, GALNT12, GALNT14, GALNT15, GALNT3, GALNT6, GALNT9, GAS2L3, GAS8, GCAT, GCKR, GCNA, GCNT4, GDF10, GGNBP2, GJC3, GJD4, GLG1
12. GLI1, GLIS3, GLOD4, GLS, GLS2, GLYATL1, GMDS, GNB1L, GNE, GNG4, GNMT, GNPTAB, GOLGA6A, GP2, GPHB5, GPR119, GPR27, GPR33, GPR78, GPRC5A, GPRC5B, GPRC5C, GPRC5D, GPRC6A, GRB14, GREM1, GRHL1, GRHL3, GRIN2C, GRK5, GRPR, GSDME, GSKIP, GSTO1, GTDC1, GULP1, GYG1, GYG2, HACD2, HADH, HAUS1, HBS1L, HCN1, HCRT, HDAC1, HDAC8, HECA, HELZ2, HHIP, HHLA2
13. HIF3A, HILPDA, HINT2, HIP1R, HIPK3, HIRA, HLCS, HLTF, HMBOX1, HMGCL, HMGCS2, HMGN3, HNF4G, HNRNPDL, HNRNPLL, HR, HRH4, HSD11B2, HSD17B11, HSDL1, HSPB1, HTATIP2, HYOU1, ICA1, IFIH1, IFRD2, IFT74, IFT81, IFT88, IGBP1, IGF2, IGF2BP2, IGSF1, IKBKB, IKBKE, IKBKG, IL17RB, IL22RA1, IL27RA, ILDR1, ILK, ILVBL, INE1, INMT, INO80, INPP1, INPP5E, INS-IGF2, INSC, INSM2
14. INTS6, IQGAP1, IQSEC1, IQSEC2, IRAK2, IRF2BPL, IRX2-DT, ISCU, ISM2, ISYNA1, ITGA11, ITLN1, ITPK1, ITPKC, ITPRID2, ITSN1, JADE1, JAG2, JMJD6, KAT14, KAT6B, KCMF1, KCNAB3, KCND2, KCND3, KCNE1, KCNE2, KCNF1, KCNG1, KCNG2, KCNIP1, KCNJ1, KCNK1, KCNK10, KCNK15, KCNK16, KCNK17, KCNK3, KCNK5, KCNK6, KCNMB3, KCNQ1, KCNV2, KHK, KIF1B, KIF2B, KIF2C, KIF7, KISS1, KISS1R
15. KLF6, KLHDC1, KLHDC2, KLK1, KLK14, KLK6, KLK8, KLKP1, KLRF1, KMT2B, KPNA4, KRTAP5-1, KRTCAP2, KRTCAP3, KYNU, LAMA2, LAMA4, LAMA5, LAMP2, LANCL1, LARGE2, LAT2, LCLAT1, LDLRAD3, LEPROT, LGR4, LHFPL6, LIMA1, LINC-PINT, LIPH, LIPT1, LMBR1, LMBR1L, LMTK2, LNX1, LONP2, LOX, LOXL3, LOXL4, LPAR1, LPAR2, LPAR3, LPCAT3, LRAT, LRP12, LRP3, LRRC1, LRRC17, LRRC26, LRRC70
16. LRRK2, LTBP3, LTBP4, LTF, LUC7L3, LXN, LY6H, LZTFL1, LZTS1, MACF1, MADCAM1, MAGI1, MAML1, MAN1C1, MANBA, MANEA, MAP2K6, MAP3K11, MAP3K13, MAP3K15, MAP3K4, MAP3K5, MAP4K3, MAPK11, MAPK13, MAPK14, MAPK6, MAPK8IP1, MAPK8IP2, MARK2, MBD3L1, MBD5, MBNL1, MBNL2, MBOAT4, MBTPS2, MCF2L2, MCM8, MDS2, MECR, MED15, MED30, MEFV, MGAT4A, MGAT4C, MGST2, MGST3, MIA2, MIEF1, MINK1
17. MIPOL1, MIR7-3HG, MLYCD, MMP15, MMP19, MMP24, MMP28, MOCS2, MOK, MORC2, MORC3, MPDZ, MPLKIP, MPV17, MPV17L, MPZL1, MRC2, MRPL43, MS4A5, MSI1, MSL3, MSMB, MTERF2, MTMR14, MTMR4, MTR, MUC3A, MUC5B, MUCL3, MVD, MYCBP, MYH7B, MYO15A, MYO18B, MYO3A, MYO5C, MYO6, MYOZ1, MYRIP, N4BP1, NAA15, NAA80, NAALADL2, NAGS, NBEA, NCLN, NCOA3, NCOA7, NDEL1, NDN
18. NDOR1, NDRG1, NDST1, NECAB3, NEDD4L, NEIL2, NELFA, NELFB, NELFCD, NELFE, NEU1, NEURL1, NEXN, NFATC2, NFE2L3, NFKBIE, NFS1, NHERF1, NHLRC1, NHP2, NIBAN1, NID2, NIT1, NIT2, NKD1, NKD2, NKG7, NLGN4X, NLRP2B, NME1, NMNAT2, NMUR2, NNMT, NOBOX, NOD1, NOL3, NOMO2, NONO, NOP53, NOTCH4, NOX5, NOXA1, NOXO1, NPC1L1, NPFFR2, NPHP1, NPHP3, NPL, NPRL2, NPSR1
19. NPTX2, NPY4R, NR0B2, NR2C2AP, NR2F6, NR3C1, NR5A2, NRG1, NRG3, NRP1, NRXN3, NT5C, NT5C1A, NT5C1B, NT5DC3, NT5M, NTRK2, NUCB1, NUDT11, NUDT21, NUDT3, NUDT4, NUDT7, NUFIP1, NUP155, NUP210, NUPR1, NVL, OGA, OGFR, OGT, OPTN, ORMDL1, OSGEP, P2RY13, P2RY4, P3H2, P3H4, P4HA1, P4HA2, PA2G4, PABPC1L, PACRG, PACS2, PACSIN1, PACSIN3, PAPPA2, PAPSS1, PARD3B, PARD6A
20. PARD6B, PARK7, PARP10, PARP2, PARP3, PARP4, PATJ, PCGF2, PCLAF, PCSK1N, PCSK6, PDCD1LG2, PDE2A, PDE5A, PDE7B, PDE9A, PDGFC, PDGFD, PDIA2, PDIK1L, PDK1, PDK2, PDLIM1, PDZK1, PEAR1, PER1, PER2, PERP, PEX26, PEX5, PEX5L, PEX7, PFDN5, PGAP2, PGAP6, PGLYRP2, PGM3, PHF1, PHF20, PHF7, PHLDA1, PI4KA, PI4KB, PIAS2, PIH1D1, PIK3C2G, PIK3CG, PINK1, PIP4K2B, PIP5K1A
21. PIP5K1B, PITPNM2, PITRM1, PKN1, PLA2G10, PLA2G12A, PLA2G15, PLA2G1B, PLA2G2A, PLA2G2D, PLA2G4B, PLA2R1, PLAAT5, PLCD1, PLD1, PLD6, PLEKHA1, PLEKHF2, PLEKHG4, PLEKHG5, PLEKHM1, PLEKHO1, PLK3, PLOD2, PLOD3, PLPP2, PLSCR1, PLSCR3, PLSCR4, PLTP, PLXDC1, PLXNB3, PMM1, PMS2P1, PMS2P2, PMVK, PNKP, PNLIPRP1, PNLIPRP2, PNN, PNO1, PNPLA4, PNPLA8, PODN, PODXL2, POFUT1, POFUT2, POLE3, POLK, POMGNT2
22. POMT1, POMZP3, PON1, POU5F2, PPARGC1A, PPIC, PPIE, PPIL2, PPM1L, PPOX, PPP1R10, PPP1R12B, PPP1R8, PPP2R5C, PPP6R3, PQBP1, PRAF2, PRCP, PRDM4, PRICKLE1, PRKAG3, PRLR, PRODH, PROKR1, PROM1, PROX1, PRPF40B, PRSS22, PRSS27, PRSS3, PRSS8, PSAT1, PSD4, PSMD2, PSMG2, PSORS1C1, PSPC1, PTCH1, PTEN, PTF1A, PTGER3, PTH2R, PTK6, PTK7, PTP4A3, PTPRK, PTPRN, PTPRN2, PTPRU, PUF60
23. PXDN, PXYLP1, Q1T7F1, QSOX1, QSOX2, RAB11FIP5, RAB2B, RAB31, RAB3IP, RAC3, RAD51, RALGPS1, RALY, RAMP1, RANBP17, RAP1GAP, RAP1GAP2, RAP2C, RAPGEF6, RARRES2, RASD1, RASGRF2, RASIP1, RASL10B, RASSF6, RBAK, RBM39, RBM4, RBMS3, RBP1, RBPMS, RCAN2, RDH12, REEP2, REG3G, REG4, RELL2, RELT, REM1, RERG, RESP18, RFPL3S, RFX6, RGCC, RHCG, RHEX, RHOBTB3, RHOD, RHOT2, RHOV
24. RHPN2, RIC3, RIMS2, RIN1, RIOX2, RIPK2, RIPK3, RNASE1, RNASE6, RNF11, RNF139, RNF141, RNF148, RNF167, RNF34, RNF40, RNF7, RNPC3, RP1, RPAIN, RPGR, RPH3AL, RPL17, RRAS2, RREB1, RTKN, RTP3, RTRAF, RWDD3, RXFP3, S100A16, S100PBP, SACM1L, SACS, SALL2, SAP30, SARDH, SARNP, SAV1, SCD5, SCGB3A1, SCHIP1, SCMH1, SCML2, SCN1B, SCNN1A, SDF2L1, SDF4, SDR16C5, SEC16A
25. SEC24D, SEL1L, SELENBP1, SELENOI, SEMA4D, SENP1, SENP8, SEPSECS, SERPINA5, SERPINB12, SERPINB6, SERPINI2, SF1, SFRP2, SFRP5, SFTPD, SFXN2, SGCB, SGK1, SGK2, SGK3, SH3BP2, SH3BP4, SH3GL1, SHC3, SHOX, SHOX2, SHPK, SHROOM2, SHROOM4, SIGLEC5, SIGMAR1, SIL1, SIRPA, SIRPG, SKIL, SLA, SLC10A6, SLC12A6, SLC13A3, SLC16A7, SLC17A4, SLC17A5, SLC1A4, SLC1A5, SLC22A4, SLC22A7, SLC25A13, SLC25A15, SLC25A2
26. SLC25A22, SLC25A23, SLC25A24, SLC25A26, SLC25A28, SLC25A36, SLC26A1, SLC26A11, SLC26A6, SLC26A9, SLC28A2, SLC28A3, SLC29A1, SLC29A4, SLC2A10, SLC2A4RG, SLC30A5, SLC30A6, SLC33A1, SLC34A2, SLC35B2, SLC37A1, SLC37A2, SLC37A3, SLC38A4, SLC39A14, SLC39A5, SLC39A8, SLC39A9, SLC3A1, SLC4A4, SLC4A5, SLC4A8, SLC5A6, SLC6A16, SLC6A19, SLC6A6, SLC6A9, SLC7A10, SLC7A11, SLC7A2, SLC8A1, SLCO1B1, SLCO2B1, SLCO4A1, SMARCC1, SMARCD1, SMARCD2, SMNDC1, SMR3B
27. SNAI2, SNAP29, SNCG, SNRNP35, SNTA1, SNURF, SNX16, SNX33, SORBS2, SORBS3, SOX11, SOX12, SOX13, SP110, SP140, SPAG16, SPAG5, SPARCL1, SPAST, SPATA9, SPG21, SPIN2B, SPINK9, SPINT2, SPON1, SPTBN2, SPTBN5, SPX, SRPK1, SRPX, SRSF8, SRSF9, SSTR3, SSTR5, SSX2IP, ST13P4, ST18, ST3GAL1, ST3GAL2, ST7, STARD9, STAT3, STAU1, STBD1, STC2, STEAP2, STEAP3, STEAP4, STK17A, STK17B
28. STK33, STK40, STT3A, STT3B, STUB1, STX10, STX3, STX7, STX8, STXBP2, SUCO, SUGCT, SULF1, SULT4A1, SUMF1, SUMF2, SUPT3H, SYAP1, SYBU, SYMPK, SYNCRIP, SYNE1, SYNE2, SYT10, SYT13, SYT14P1, TAAR1, TARDBP, TAS2R14, TBC1D3, TBC1D3C, TBC1D3D, TBC1D3E, TBC1D3F, TBRG1, TCFL5, TDRD3, TEAD1, TEAD4, TEKT4, TENM2, TFAP2D, TFDP1, TFDP3, TFPI2, TGFBI, THADA, TIA1, TIMELESS, TIMM17B
29. TIMM8A, TINAGL1, TINF2, TJP2, TK2, TLCD3A, TLK1, TLK2, TLR3, TM7SF2, TM7SF3, TM9SF1, TM9SF2, TMEM115, TMEM121, TMEM132D, TMEM183BP, TMEM184C, TMEM192, TMEM205, TMEM260, TMEM98, TNFRSF10B, TNFRSF10D, TNFRSF12A, TNFRSF21, TNFSF12, TNFSF13B, TNFSF15, TNIP3, TNKS1BP1, TNKS2, TOP2A, TOP2B, TOP3A, TOP3B, TOPORS, TP73, TPD52, TPST1, TRA2B, TRAF6, TRAP1, TRAPPC2, TRAPPC2B, TREH, TRIB1, TRIB3, TRIM33, TRIM45
30. TRIM7, TRIP10, TRIP11, TRIP6, TRPC4, TRPM3, TRPV5, TRPV6, TSC1, TSC2, TSC22D3, TSG101, TSPYL2, TTC28, TTC7A, TUSC2, TUSC3, TWNK, TXLNA, TXLNG, TXNRD1, TXNRD2, UACA, UBAP1, UBE2I, UBE2V1, UBE2W, UBE2Z, UBE3C, UBQLN1, UBQLN4, UBR1, UBR2, UBXN4, UFD1, UGDH, UGGT1, UGGT2, UGP2, ULK1, UNC5CL, UQCC2, URI1, USH1C, USH2A, USP16, USP21, USP25, USP3, USP30
31. USP35, UTP20, UTS2R, UXT, VEGFB, VEGFD, VKORC1, VPS25, VPS37A, VPS39, VPS45, VRK2, VSIG1, VSX1, WASF1, WBP11, WDR19, WDR36, WDR45B, WFIKKN1, WFS1, WIPF1, WIPI1, WIPI2, WNK3, WNT11, WNT16, WWP1, WWP2, XK, XPNPEP1, XPNPEP2, XPO1, XPO5, XPR1, XRN1, XRN2, XYLT1, XYLT2, YEATS4, YWHAQ, YY1AP1, ZACN, ZBTB18, ZC3HC1, ZDHHC17, ZEB1, ZER1, ZFPM1, ZFR
32. ZMAT3, ZMIZ2, ZMYND8, ZNF107, ZNF133, ZNF136, ZNF140, ZNF174, ZNF185, ZNF195, ZNF205, ZNF236, ZNF263, ZNF264, ZNF268, ZNF283, ZNF284, ZNF304, ZNF320, ZNF324, ZNF365, ZNF383, ZNF396, ZNF397, ZNF41, ZNF423, ZNF436, ZNF460, ZNF461, ZNF468, ZNF480, ZNF641, ZNF649, ZNF652, ZNF653, ZNF71, ZNF750, ZPLD1, ZSCAN31